Ortholog: p21-activated kinase 5
KEGG ortholog K05736
Symbol: PAK5, PAK7
EC: 2.7.11.1

[Pathways]
  ErbB signaling pathway (map04012)
  Ras signaling pathway (map04014)
  Axon guidance (map04360)
  Focal adhesion (map04510)
  IgSF CAM signaling (map04517)
  T cell receptor signaling pathway (map04660)
  Regulation of actin cytoskeleton (map04810)
  Human immunodeficiency virus 1 infection (map05170)
  Renal cell carcinoma (map05211)

[Functional classification]
  KEGG Orthology (KO) > Brite Hierarchies > Protein families: metabolism > Protein kinases
  Enzymes > 2. Transferases > 2.7  Transferring phosphorus-containing groups > 2.7.11  Protein-serine/threonine kinases > 2.7.11.1  non-specific serine/threonine protein kinase
  Protein kinases > Serine/threonine kinases: STE group > STE20 family

[Genes in model organisms]
  Homo sapiens (human): PAK5
  Mus musculus (house mouse): Pak5
  Drosophila melanogaster (fruit fly): mbt
  Rattus norvegicus (rat): Pak5
  Danio rerio (zebrafish): pak5

[References]
  Wu X et al. p21 activated kinase 5 activates Raf-1 and targets it to mitochondria. J Cell Biochem 105:167-75 (2008) doi:10.1002/jcb.21809
  Li X and Minden A. Targeted disruption of the gene for the PAK5 kinase in mice. Mol Cell Biol 23:7134-42 (2003) doi:10.1128/MCB.23.20.7134-7142.2003
